WeiJia
Rattus norvegicus, Comparative Toxicogenomics Database, MeSH C513529

Interactions in context:
- WeiJia inhibits the reaction [Carbon Tetrachloride results in increased expression of ACTA2 protein] (PMID 16609998)
- WeiJia promotes the reaction [Carbon Tetrachloride results in increased expression of PCNA protein] (PMID 16609998)
